Text mining of the figure suggests these Homo sapiens genes: AGO1, CHP1, ARC

Caption: The slicing activity of Ago1 is critical for release of the siRNA passenger strand and generation of active RITS (Slicer I), and for efficient release and recycling of RITS coupled to nascent transcript degradation (Slicer II). The recruitment of CLRC, which leads to H3K9 methylation, and the recruitment of RDRC, which leads to dsRNA synthesis and secondary siRNA generation, are both independent of Ago1 Slicer activity (blue shade). RITS and the Argonaute siRNA loading complex ARC form a minimal small RNA-directed pathway that can recruit downstream activities to promote heterochromatin assembly.
Paper: Distinct Functions of Argonaute Slicer in siRNA Maturation and Heterochromatin Formation. Ruchi Jain, et al. Mol Cell. ;63(2):191-205. PMC5576859, F7
Pathway figure: Distinct Functions of Argonaute Slicer in siRNA Maturation and Heterochromatin Formation
